dimethylallyl-diphosphate:brevianamide-F dimethylallyl-C-2-transferase
KEGG reaction R10340

## Equation
Dimethylallyl diphosphate + Brevianamide F <=> Diphosphate + Tryprostatin B

## Compounds
  Diphosphate (C00013, H4P2O7)
  Dimethylallyl diphosphate (C00235, C5H12O7P2)
  Tryprostatin B (C20512, C21H25N3O2)
  Brevianamide F (C20563, C16H17N3O2)

## Substrate-product pairs
  Tryprostatin B / Brevianamide F (RC03129)

## Pathways
  Staurosporine biosynthesis (map00404)
  Metabolic pathways (map01100)
  Biosynthesis of secondary metabolites (map01110)

## Modules
  Fumitremorgin alkaloid biosynthesis, tryptophan + proline => fumitremorgin C/A (M00786)

## Enzymes
  tryprostatin B synthase (EC 2.5.1.106)

## Orthologs
  tryprostatin B synthase (FTMPT1, K14132)

## Cross-references
  RHEA: 35942
